Organism: Saccharomyces cerevisiae S288C

Components:
SIN3 (Transcriptional regulatory protein SIN3, UniProt P22579), 1 copy
RPD3 (Histone deacetylase RPD3, UniProt P32561), 1 copy
UME1 (Transcriptional regulatory protein UME1, UniProt Q03010)
RCO1 (Transcriptional regulatory protein RCO1, UniProt Q04779), 2 copies
EAF3 (Chromatin modification-related protein EAF3, UniProt Q12432), 2 copies

EC: 3.5.1.98
Rhea reactions: RHEA:58196
PDB structures: 7YI0, 7YI3, 8KC7
EMDB maps: EMD-33845, EMD-33850, EMD-37096
Evidence: physical interaction evidence used in manual assertion (ECO:0000353); intact:EBI-1189378
References: PMID 37845487, PMID 37468628, PMID 37666978

Complex: RPD3S histone deacetylase complex
Complex Portal accession: CPX-1851
Also called: Rpd3/Sin3 complex; Rpd3-Sin3 complex; RPD3C(S); Rpd3/Sin3 small histone deacetylase complex; Rpd3S complex

Histone deacetylase which functions by deacetylating chromatin, thereby limiting accessibility of the transcriptional machinery to the underlying DNA. RPD3S recognizes the SET2 methylated histones and deacetylates histones within transcribed sequences. This erases transcription elongation-associated histone acetylation and serves to repress the occurrence of spurious transcription initiation from cryptic start sites within open reading frames. May also act to promote nucleosome assembly like a histone chaperone and prevent RSC-dependent histone eviction from nucleosomes

Properties: Rco1 dimerizes with Eaf3. Two copies of Rco1-Eaf3 dimerize and together pack against Sin3 paired amphipathic alpha-helix 3 domain (PAH3). Mol. Wt. = 600kDa

Gene Ontology: nucleosome assembly (GO:0006334); nucleus (GO:0005634); Rpd3S complex (GO:0032221); histone deacetylase activity (GO:0004407); negative regulation of transcription by RNA polymerase II (GO:0000122); transcription coregulator activity (GO:0003712)